D6Ertd527e mouse PMID:36482406
Organism: Mus musculus
Type: Gene Ontology causal activity model

Activities:
1. activity of D6Ertd527e [direct assay: PMID 36482406]
   occurs in: cytoplasm [PMID 36482406]
2. activity of D6Ertd527e [mutant phenotype: PMID 36482406]
   is causally upstream of or within single fertilization [mutant phenotype: PMID 36482406]
3. activity of D6Ertd527e [mutant phenotype: PMID 36482406]
   is causally upstream of or within gene expression [mutant phenotype: PMID 36482406]

Gene products: D6Ertd527e